mrgC
Bacillus subtilis 168, DBTBS 4.1

Genes
Genes Synonyms Direction Genome position Function COG ID
ypbR mrgC - 2312529..2316110 COG1159R

Operon evidence: Genome analysis
Reference: Chen L, et al. (1993)

Promoters

Binding factor Regulation Location Absolute position Binding seq.(cis-element) Experimental evidence
Fur Negative ND ND ND Chen L, et al. (1993): RG HM
Bsat N, et al. (1998): RG

Terminator

No Data
